MNXR172474: mycothione reductase

Reaction: Desmyoinositol mycothione + NADPH = 2 Desmyoinositol mycothiol + NADP(+)
Not balanced or not checked.
EC numbers: 1.8.1.15 (mycothione reductase)

The same reaction in each source database:
- SABIO-RK 14638: H+ + NADPH + Desmyoinositol mycothione = NADP+ + 2 Desmyoinositol mycothiol
